cannabinoid biosynthesis

Source: MetaCyc pathway diagram

Processes:
1. hexanoate + coenzyme A + ATP => AMP + diphosphate + hexanoyl-CoA
   catalysed by: LvaE; hexanoyl-CoA synthetase (needs or is activated by Mg2+) (inhibited by coenzyme A)
2. hexanoyl-CoA + 2 H+ + 2 malonyl-CoA => 2 CO2 + 2 coenzyme A + 3,5-dioxodecanoyl-CoA
   catalysed by: tetraketide synthase/olivetol synthase
3. H+ + 3,5-dioxodecanoyl-CoA + malonyl-CoA => 3,5,7-trioxododecanoyl-CoA + coenzyme A + CO2
   catalysed by: tetraketide synthase/olivetol synthase
4. 3,5,7-trioxododecanoyl-CoA => H+ + coenzyme A + olivetolate
   catalysed by: olivetolic acid cyclase
5. geranyl diphosphate + olivetolate => cannabigerolate + diphosphate
   catalysed by: GOT
6. cannabigerolate + O2 => cannabidiolate + hydrogen peroxide
   catalysed by: cannabidiolate synthase (inhibited by Hg2+)
7. H+ + cannabidiolate => CO2 + cannabidiol
8. O2 + cannabigerolate => hydrogen peroxide + cannabichromenate
   catalysed by: cannabichromenate synthase
9. H+ + cannabichromenate => CO2 + cannabichromene
10. O2 + cannabigerolate => Δ9-tetrahydrocannabinolate + hydrogen peroxide
   catalysed by: Δ9-tetrahydrocannabinolate synthase
11. Δ9-tetrahydrocannabinolate + H+ => THC + CO2

Identifier: PWY-5140
